Caption: First two acylation steps in membrane lipid and triacylglycerol synthesis from glycerol-3-phosphate to the central intermediate phosphatidate (Kennedy pathway).
Paper: Acyltransferases in Bacteria. Annika Röttig, et al. Microbiol Mol Biol Rev. 2013 Jun;77(2):277-321. PMC3668668, F7
Pathway figure: First two acylation steps in membrane lipid and triacylglycerol synthesis from glycerol-3-phosphate to the central intermediate phosphatidate (Kennedy pathway)
